Relations of Homo sapiens CORO1A in Comparative Toxicogenomics Database, through Pathway Commons
Pathway Commons computed the links between genes from records about chemicals. Many just mean that two genes share a chemical or a treatment in the cited papers.

CORO1A has its expression controlled by CORO1A-AS1 [PMID 33656867]; NOG [PMID 27188386].
CORO1A is affected by 2,2',4,4'-Tetrabromodiphenyl ether [PMID 31675489]; 2,4-dibromophenyl 2,4,6-tribromophenyl ether [PMID 31675489]; 3,3',5,5'-tetrabromobisphenol A [PMID 31675489]; Arsenic [PMID 25304211]; Arsenic Trioxide [PMID 19364129]; CD437 [PMID 12958071]; Resveratrol [PMID 23557933]; all-trans-retinoic acid [PMID 15498508, 16040207, 17218384, 23830798, 33167477]; atrazine [PMID 22378314]; bisphenol A [PMID 33376534]; butanal [PMID 26079696]; butyric acid [PMID 34581912]; cadmium atom [PMID 33040242]; cadmium dichloride [PMID 24527689]; calcitriol [PMID 26485663]; chenodeoxycholic acid [PMID 16040207]; chromium(6+) [PMID 28596144]; cisplatin [PMID 27392435]; deguelin [PMID 33512557]; dioxygen [PMID 26516004]; diuron [PMID 35967413]; dorsomorphin [PMID 27188386]; endosulfan [PMID 26722802]; formaldehyde [PMID 23649840]; ivermectin [PMID 32959892].
CORO1A is affected by methotrexate [PMID 17400583]; methyl methanesulfonate [PMID 23649840]; nickel atom [PMID 25583101]; pentanal [PMID 26079696]; rotenone [PMID 33512557]; silicon dioxide [PMID 23221170, 25351596, 25895662, 29341224]; sodium arsenite [PMID 28595984, 29301061]; tamibarotene [PMID 15498508]; thapsigargin [PMID 22378314]; tris(2-butoxyethyl) phosphate [PMID 29024780]; tunicamycin [PMID 22378314]; valproic acid [PMID 23179753, 24383497, 25192806, 25979313, 26272509, 27188386 and 2 more].